Olfr1491 (MGI:MGI:3031325)
GO-CAM causal activity model. Organism: Mus musculus.

Annotated activities:
- Or10q1b acts causally upstream of or within sensory perception of smell [PMID 14611657]
- Or10q1b acts causally upstream of or within G protein-coupled receptor signaling pathway [PMID 14611657]
- Or10q1b has olfactory receptor activity [PMID 14611657]
Other statements:
- Or10q1b (located in membrane) [PMID 14611657]